One subsystem of Taffi2014 - Extension of metabolic reconstruction of Pseudomonas putida KT2440 with aerobic pathway of PCBs degradation (BioModels MODEL1407250000), a genome-scale metabolic model of Pseudomonas putida: 5 reactions and 4 genes.

- Acetyl-CoA + L-Serine <=> O-Acetyl-L-serine + CoA in the cytoplasm. serine O-acetyltransferase (EC 2.3.1.30), encoded by PP_0840.
- O-Acetyl-L-serine + Hydrogen sulfide => Acetate + L-Cysteine + H+ in the cytoplasm. cysteine synthase (EC 2.5.1.47, 2.5.1.65), encoded by (PP_4571) or (PP_1654). PMID 10482527.
- ATP + L-Cysteine + tRNA(Cys) => AMP + L-Cysteinyl-tRNA(Cys) + Diphosphate in the cytoplasm. Cysteinyl-tRNA synthetase (EC 6.1.1.16), encoded by PP_2905. PMID 12534463.
- 2 Reduced glutathione + S-Sulfo-L-cysteine <=> L-Cysteine + Oxidized glutathione + H+ + Sulfite in the cytoplasm. S-sulfo-L-cysteine sulfite lyase, no gene assigned. PMID 10482527.
- O-Acetyl-L-serine + Thiosulfate => Acetate + S-Sulfo-L-cysteine in the cytoplasm. cysteine synthase (S-sulfo-L-cysteine), encoded by PP_1654. PMID 10482527.

Subsystem: Cysteine Metabolism